Pathway figure: Different mechanisms of signaling for EMT which might be induced by FGF10
Paper: FGF10: Type III Epithelial Mesenchymal Transition and Invasion in Breast Cancer Cell Lines. Ali Abolhassani, et al. J Cancer. 2014;5(7):537-547. PMC4107230, Figure 6
Candidate Homo sapiens genes, from OCR of the figure and alias matching: FGF10, GSK3B, MTOR, APC, CDH2, CDK2, TIMP1

Caption: Different mechanisms of signaling for EMT which might be induced by FGF10. FGF10 has a direct effect on its expression, followed by TGF-β up regulation. FGF10 may have inducing effect on EMT through Ras/MAPK and AKT/Pi3K/mTOR pathways. Another finding has shown that WNT signaling activity though GSK3β phosphorylation leads to βCatenin (βCat) localization into the nucleus and Lef/TCF activation. Also GSK3β phosphorylation (inactivation) leads to stabilization of Smad 3 and sensitivity of cells to TGF-β which induces another way of EMT through TGF-β/Smad pathway.
